Relations of Homo sapiens RFX3-DT in Comparative Toxicogenomics Database, through Pathway Commons

RFX3-DT is affected by rotenone [PMID 29955902].